ATP-binding cassette, subfamily B, bacterial CylB
KEGG ortholog K20386
Symbol: cylB

Pathways:
  ABC transporters (map02010)
  Quorum sensing (map02024)

Functional classification:
  KEGG Orthology (KO) > Brite Hierarchies > Protein families: signaling and cellular processes > Transporters
  Transporters > ABC transporters, eukaryotic type > ABCB (MDR/TAP) subfamily > ABCB-BAC subgroup

Cross-references:
  COG: COG2274
  TC: 3.A.1.111.1

References:
  Gilmore MS et al. Genetic structure of the Enterococcus faecalis plasmid pAD1-encoded cytolytic toxin system and its relationship to lantibiotic determinants. J Bacteriol 176:7335-44 (1994) PMID:7961506
